Plasmid construction and gene knockout related to tryptophan accumulation
High crude violacein production from glucose by Escherichia coli engineered with interactive control of tryptophan pathway and violacein biosynthetic pathway. Ming-Yue Fang, et al. Microb Cell Fact. 2015;14:8. PMC4306242, F1

Plasmid construction and gene knockout related to tryptophan accumulation. The black dotted line indicates repression. The red cross indicates the target genes to be knocked out. The pink and blue colors indicate the upstream pathway of tryptophan accumulation, which was improved, and the downstream pathway of violacein production from tryptophan, which was introduced, respectively. E4P, erythrose 4-phosphate; PEP, phosphoenolpyruvate; DS, 3-deoxy-D-arabinoheptulosonate 7-phosphate synthase; DAHP, 3-deoxy-D-arabinoheptulosonate 7-phosphate; CM, chorismate mutase; CA, chorismic acid; Phe, phenylalanine; Tyr, tyrosine; Trp, tryptophan; Vio, violacein, Devio, deoxyviolacein.
